Pathway figure: Secondary metabolite biosynthetic diversity in the fungal family Hypoxylaceae and Xylaria hypoxylon
Paper: Secondary metabolite biosynthetic diversity in the fungal family Hypoxylaceae and Xylaria hypoxylon. E. Kuhnert, et al. Stud Mycol. 2021 Jun;99:100118. PMC8403587, F9

Caption: Biosynthetic scheme for the formation of dihydroxynaphthalenes (DHN) and related dimeric structures in the Hypoxylaceae. Binaphthyl and benzo[j]fluoranthenes diversity is probably determined by the selectivity of the laccase PfamD, which supposedly can accept DHN but also various pathway intermediates for dimerisation. AT: acyltransferase, MT: methyltransferas, PfmaE: nrPKS, PfamG: tetrahydroxynaphthalene (T4HN) reductase, SD: scytalone dehydratase, T3HNR: trihydroxynaphthalene (T3HN) reductase.
